1-Methyl-3-isobutylxanthine (part 2 of 34)
Homo sapiens, Comparative Toxicogenomics Database, MeSH D015056

- Norgestrel inhibits the reaction [[Dexamethasone co-treated with Rosiglitazone co-treated with 1-Methyl-3-isobutylxanthine co-treated with INS protein] results in increased expression of and results in increased secretion of ADIPOQ protein] (PMID 29782964)
- octocrylene inhibits the reaction [Pioglitazone promotes the reaction [[Dexamethasone co-treated with 1-Methyl-3-isobutylxanthine co-treated with INS protein] results in increased secretion of ADIPOQ protein]] (PMID 34864131)
- octocrylene promotes the reaction [[Dexamethasone co-treated with 1-Methyl-3-isobutylxanthine co-treated with INS protein] results in increased expression of ADIPOQ mRNA] (PMID 34864131)
- octocrylene promotes the reaction [[Dexamethasone co-treated with 1-Methyl-3-isobutylxanthine co-treated with INS protein] results in increased expression of and results in increased secretion of ADIPOQ protein] (PMID 34864131)
- Orlistat inhibits the reaction [[Rosiglitazone co-treated with TF protein co-treated with INS protein co-treated with Dexamethasone co-treated with 1-Methyl-3-isobutylxanthine co-treated with Hydrocortisone co-treated with Triiodothyronine] results in increased expression of ADIPOQ protein] (PMID 33476690)
- oxybenzone promotes the reaction [[Dexamethasone co-treated with 1-Methyl-3-isobutylxanthine co-treated with INS protein] results in increased expression of ADIPOQ mRNA] (PMID 34864131)
- oxybenzone promotes the reaction [[Dexamethasone co-treated with 1-Methyl-3-isobutylxanthine co-treated with INS protein] results in increased expression of ADIPOQ protein] (PMID 34864131)
- oxybenzone promotes the reaction [[Glucose co-treated with Dexamethasone co-treated with 1-Methyl-3-isobutylxanthine co-treated with INS1 protein] results in increased expression of ADIPOQ mRNA] (PMID 32407875)
- oxybenzone promotes the reaction [[Glucose co-treated with Dexamethasone co-treated with 1-Methyl-3-isobutylxanthine co-treated with INS1 protein] results in increased expression of ADIPOQ protein] (PMID 32407875)
- Pertussis Toxin promotes the reaction [[Dexamethasone co-treated with 1-Methyl-3-isobutylxanthine co-treated with INS protein] results in increased expression of ADIPOQ mRNA] (PMID 23152186)
- Pioglitazone promotes the reaction [[Dexamethasone co-treated with 1-Methyl-3-isobutylxanthine co-treated with INS protein] results in increased expression of and results in increased secretion of ADIPOQ protein] (PMID 34864131)
- Pioglitazone promotes the reaction [[Dexamethasone co-treated with 1-Methyl-3-isobutylxanthine co-treated with INS protein] results in increased secretion of ADIPOQ protein] (PMID 31016361)
- Pioglitazone promotes the reaction [[Glucose co-treated with Dexamethasone co-treated with 1-Methyl-3-isobutylxanthine co-treated with INS1 protein] results in increased expression of ADIPOQ protein] (PMID 32407875)
- [Prednisone co-treated with Rosiglitazone co-treated with 1-Methyl-3-isobutylxanthine co-treated with INS protein] results in increased expression of and results in increased secretion of ADIPOQ protein (PMID 29782964)
- RES 701-1 affects the reaction [sodium arsenite inhibits the reaction [[Dexamethasone co-treated with 1-Methyl-3-isobutylxanthine co-treated with INS protein] results in increased expression of ADIPOQ mRNA]] (PMID 23152186)
- [Rosiglitazone co-treated with 1-Methyl-3-isobutylxanthine co-treated with Dexamethasone co-treated with Indomethacin co-treated with INS protein] results in increased expression of ADIPOQ mRNA (PMID 23086663)
- [Rosiglitazone co-treated with TF protein co-treated with INS protein co-treated with Dexamethasone co-treated with 1-Methyl-3-isobutylxanthine co-treated with Hydrocortisone co-treated with Triiodothyronine] results in increased expression of ADIPOQ mRNA (PMID 33476690)
- [Rosiglitazone co-treated with TF protein co-treated with INS protein co-treated with Dexamethasone co-treated with 1-Methyl-3-isobutylxanthine co-treated with Hydrocortisone co-treated with Triiodothyronine] results in increased expression of ADIPOQ protein (PMID 33476690)
- Rosiglitazone promotes the reaction [[Dexamethasone co-treated with 1-Methyl-3-isobutylxanthine] results in increased expression of ADIPOQ mRNA] (PMID 19186324)
- Rosmarinic Acid inhibits the reaction [[Rosiglitazone co-treated with TF protein co-treated with INS protein co-treated with Dexamethasone co-treated with 1-Methyl-3-isobutylxanthine co-treated with Hydrocortisone co-treated with Triiodothyronine] results in increased expression of ADIPOQ mRNA] (PMID 33476690)
- Rosmarinic Acid inhibits the reaction [[Rosiglitazone co-treated with TF protein co-treated with INS protein co-treated with Dexamethasone co-treated with 1-Methyl-3-isobutylxanthine co-treated with Hydrocortisone co-treated with Triiodothyronine] results in increased expression of ADIPOQ protein] (PMID 33476690)
- sodium arsenite affects the reaction [Pertussis Toxin promotes the reaction [[Dexamethasone co-treated with 1-Methyl-3-isobutylxanthine co-treated with INS protein] results in increased expression of ADIPOQ mRNA]] (PMID 23152186)
- sodium arsenite inhibits the reaction [[Dexamethasone co-treated with 1-Methyl-3-isobutylxanthine co-treated with INS protein] results in increased expression of ADIPOQ mRNA] (PMID 23152186)
- Spironolactone inhibits the reaction [[Dexamethasone co-treated with Rosiglitazone co-treated with 1-Methyl-3-isobutylxanthine co-treated with INS protein] results in increased expression of and results in increased secretion of ADIPOQ protein] (PMID 29782964)
- T 0070907 affects the reaction [avobenzone promotes the reaction [[Dexamethasone co-treated with 1-Methyl-3-isobutylxanthine co-treated with INS protein] results in increased secretion of ADIPOQ protein]] (PMID 31016361)
- T 0070907 inhibits the reaction [[Dexamethasone co-treated with 1-Methyl-3-isobutylxanthine co-treated with INS protein] results in increased secretion of ADIPOQ protein] (PMID 31016361)
- T 0070907 inhibits the reaction [Pioglitazone promotes the reaction [[Dexamethasone co-treated with 1-Methyl-3-isobutylxanthine co-treated with INS protein] results in increased secretion of ADIPOQ protein]] (PMID 31016361)
- thiocarbohydrazide inhibits the reaction [[Dexamethasone co-treated with Rosiglitazone co-treated with 1-Methyl-3-isobutylxanthine co-treated with INS protein] results in increased expression of and results in increased secretion of ADIPOQ protein] (PMID 29782964)
- [Triamcinolone co-treated with Rosiglitazone co-treated with 1-Methyl-3-isobutylxanthine co-treated with INS protein] results in increased expression of and results in increased secretion of ADIPOQ protein (PMID 29782964)
- tributyltin promotes the reaction [[Dexamethasone co-treated with 1-Methyl-3-isobutylxanthine co-treated with INS protein] results in increased expression of ADIPOQ protein] (PMID 34864131)
- tributyltin promotes the reaction [[Dexamethasone co-treated with 1-Methyl-3-isobutylxanthine co-treated with INS protein] results in increased secretion of ADIPOQ protein] (PMID 31016361)
- tributyltin promotes the reaction [[Glucose co-treated with Dexamethasone co-treated with 1-Methyl-3-isobutylxanthine co-treated with INS1 protein] results in increased expression of ADIPOQ protein] (PMID 32407875)
- [triflumizol co-treated with 1-Methyl-3-isobutylxanthine co-treated with Dexamethasone co-treated with Indomethacin co-treated with INS protein] results in increased expression of ADIPOQ mRNA (PMID 23086663)
- [INS protein co-treated with Dexamethasone co-treated with 1-Methyl-3-isobutylxanthine co-treated with Indomethacin] results in increased expression of ADIRF mRNA (PMID 28628672)
- [INS protein co-treated with Dexamethasone co-treated with 1-Methyl-3-isobutylxanthine co-treated with Indomethacin co-treated with bisphenol F] results in increased expression of ADO mRNA (PMID 28628672)
- [INS protein co-treated with Dexamethasone co-treated with 1-Methyl-3-isobutylxanthine co-treated with Indomethacin co-treated with bisphenol A] results in decreased expression of ADORA2B mRNA (PMID 28628672)
- [INS protein co-treated with Dexamethasone co-treated with 1-Methyl-3-isobutylxanthine co-treated with Indomethacin co-treated with bisphenol F] results in decreased expression of ADPGK mRNA (PMID 28628672)
- [Colforsin co-treated with 1-Methyl-3-isobutylxanthine] affects the reaction [[Phenylephrine binds to and results in increased activity of ADRA1A protein] which affects the transport of Potassium] (PMID 19419905)
- [INS protein co-treated with Dexamethasone co-treated with 1-Methyl-3-isobutylxanthine co-treated with Indomethacin co-treated with bisphenol A] results in increased expression of ADRA1B mRNA (PMID 28628672)
- [INS protein co-treated with Dexamethasone co-treated with 1-Methyl-3-isobutylxanthine co-treated with Indomethacin co-treated with bisphenol F] results in increased expression of ADRA2A mRNA (PMID 28628672)
- [INS protein co-treated with Dexamethasone co-treated with 1-Methyl-3-isobutylxanthine co-treated with Indomethacin] results in increased expression of ADRA2A mRNA (PMID 28628672)
- [INS protein co-treated with Dexamethasone co-treated with 1-Methyl-3-isobutylxanthine co-treated with Indomethacin co-treated with bisphenol S] results in decreased expression of ADRA2C mRNA (PMID 28628672)
- [Colforsin co-treated with 1-Methyl-3-isobutylxanthine] promotes the reaction [[ADRB1 protein binds to ADRB2 protein] which results in increased abundance of Cyclic AMP] (PMID 19419905)
- [Colforsin co-treated with 1-Methyl-3-isobutylxanthine] results in increased activity of [ADRB1 protein binds to ADRB2 protein] (PMID 19419905)
- [[Colforsin co-treated with 1-Methyl-3-isobutylxanthine] results in increased activity of [ADRB1 protein binds to ADRB2 protein]] affects the reaction [KCNH2 protein results in increased transport of Potassium] (PMID 19419905)
- [INS protein co-treated with Dexamethasone co-treated with 1-Methyl-3-isobutylxanthine co-treated with Indomethacin co-treated with bisphenol F] results in decreased expression of AFF1 mRNA (PMID 28628672)
- [INS protein co-treated with Dexamethasone co-treated with 1-Methyl-3-isobutylxanthine co-treated with Indomethacin co-treated with bisphenol S] results in decreased expression of AFF1 mRNA (PMID 28628672)
- [INS protein co-treated with Dexamethasone co-treated with 1-Methyl-3-isobutylxanthine co-treated with Indomethacin co-treated with bisphenol A] results in decreased expression of AFF4 mRNA (PMID 28628672)
- [INS protein co-treated with Dexamethasone co-treated with 1-Methyl-3-isobutylxanthine co-treated with Indomethacin co-treated with bisphenol F] results in decreased expression of AFF4 mRNA (PMID 28628672)
- [INS protein co-treated with Dexamethasone co-treated with 1-Methyl-3-isobutylxanthine co-treated with Indomethacin co-treated with bisphenol F] results in decreased expression of AFG3L1P mRNA (PMID 28628672)
- [INS protein co-treated with Dexamethasone co-treated with 1-Methyl-3-isobutylxanthine co-treated with Indomethacin co-treated with bisphenol S] results in decreased expression of AFG3L1P mRNA (PMID 28628672)
- [INS protein co-treated with Dexamethasone co-treated with 1-Methyl-3-isobutylxanthine co-treated with Indomethacin co-treated with bisphenol A] results in decreased expression of AFG3L2 mRNA (PMID 28628672)
- [INS protein co-treated with Dexamethasone co-treated with 1-Methyl-3-isobutylxanthine co-treated with Indomethacin co-treated with bisphenol F] results in decreased expression of AFG3L2 mRNA (PMID 28628672)
- [INS protein co-treated with Dexamethasone co-treated with 1-Methyl-3-isobutylxanthine co-treated with Indomethacin co-treated with bisphenol F] results in increased expression of AFTPH mRNA (PMID 28628672)
- [INS protein co-treated with Dexamethasone co-treated with 1-Methyl-3-isobutylxanthine co-treated with Indomethacin co-treated with bisphenol S] results in increased expression of AGA mRNA (PMID 28628672)
- [INS protein co-treated with Dexamethasone co-treated with 1-Methyl-3-isobutylxanthine co-treated with Indomethacin co-treated with bisphenol A] results in decreased expression of AGAP7P mRNA (PMID 28628672)
- [INS protein co-treated with Dexamethasone co-treated with 1-Methyl-3-isobutylxanthine co-treated with Indomethacin co-treated with bisphenol F] results in decreased expression of AGAP7P mRNA (PMID 28628672)
- [INS protein co-treated with Dexamethasone co-treated with 1-Methyl-3-isobutylxanthine co-treated with Indomethacin co-treated with bisphenol S] results in decreased expression of AGAP7P mRNA (PMID 28628672)
- [INS protein co-treated with Dexamethasone co-treated with 1-Methyl-3-isobutylxanthine co-treated with Indomethacin co-treated with bisphenol A] results in decreased expression of AGO2 mRNA (PMID 28628672)
- [INS protein co-treated with Dexamethasone co-treated with 1-Methyl-3-isobutylxanthine co-treated with Indomethacin co-treated with bisphenol F] results in decreased expression of AGO2 mRNA (PMID 28628672)
- [INS protein co-treated with Dexamethasone co-treated with 1-Methyl-3-isobutylxanthine co-treated with Indomethacin co-treated with bisphenol S] results in decreased expression of AGO2 mRNA (PMID 28628672)
- [INS protein co-treated with Dexamethasone co-treated with 1-Methyl-3-isobutylxanthine co-treated with Indomethacin co-treated with bisphenol A] results in decreased expression of AGO3 mRNA (PMID 28628672)
- [INS protein co-treated with Dexamethasone co-treated with 1-Methyl-3-isobutylxanthine co-treated with Indomethacin co-treated with bisphenol S] results in decreased expression of AGO3 mRNA (PMID 28628672)
- [INS protein co-treated with Dexamethasone co-treated with 1-Methyl-3-isobutylxanthine co-treated with Indomethacin co-treated with bisphenol F] results in increased expression of AGPAT1 mRNA (PMID 28628672)
- [INS protein co-treated with Dexamethasone co-treated with 1-Methyl-3-isobutylxanthine co-treated with Indomethacin co-treated with bisphenol A] results in decreased expression of AGPAT4-IT1 mRNA (PMID 28628672)
- [INS protein co-treated with Dexamethasone co-treated with 1-Methyl-3-isobutylxanthine co-treated with Indomethacin co-treated with bisphenol S] results in decreased expression of AGPAT4-IT1 mRNA (PMID 28628672)
- [INS protein co-treated with Dexamethasone co-treated with 1-Methyl-3-isobutylxanthine co-treated with Indomethacin co-treated with bisphenol F] results in decreased expression of AGPAT9 mRNA (PMID 28628672)
- [INS protein co-treated with Dexamethasone co-treated with 1-Methyl-3-isobutylxanthine co-treated with Indomethacin co-treated with bisphenol F] results in increased expression of AGPS mRNA (PMID 28628672)
- [Dexamethasone co-treated with 8-Bromo Cyclic Adenosine Monophosphate co-treated with 1-Methyl-3-isobutylxanthine] results in increased expression of AGR2 mRNA (PMID 16997883)
- [INS protein co-treated with Dexamethasone co-treated with 1-Methyl-3-isobutylxanthine co-treated with Indomethacin co-treated with bisphenol F] results in decreased expression of AGRN mRNA (PMID 28628672)
- [INS protein co-treated with 1-Methyl-3-isobutylxanthine co-treated with Dexamethasone co-treated with Rosiglitazone co-treated with bisphenol AF] results in increased expression of AGT mRNA (PMID 31596606)
- [INS protein co-treated with 1-Methyl-3-isobutylxanthine co-treated with Dexamethasone co-treated with Rosiglitazone] results in increased expression of AGT mRNA (PMID 31596606)
- [INS protein co-treated with Dexamethasone co-treated with 1-Methyl-3-isobutylxanthine co-treated with Indomethacin co-treated with bisphenol S] results in decreased expression of AGT mRNA (PMID 28628672)
- [INS protein co-treated with Dexamethasone co-treated with 1-Methyl-3-isobutylxanthine co-treated with Indomethacin] results in increased expression of AGT mRNA (PMID 28628672)
- [INS protein co-treated with Dexamethasone co-treated with 1-Methyl-3-isobutylxanthine co-treated with Indomethacin co-treated with bisphenol A] results in increased expression of AGTR1 mRNA (PMID 28628672)
- [INS protein co-treated with Dexamethasone co-treated with 1-Methyl-3-isobutylxanthine co-treated with Indomethacin] results in increased expression of AGTR1 mRNA (PMID 28628672)
- [INS protein co-treated with Dexamethasone co-treated with 1-Methyl-3-isobutylxanthine co-treated with Indomethacin co-treated with bisphenol A] results in increased expression of AHCYL1 mRNA (PMID 28628672)
- [INS protein co-treated with Dexamethasone co-treated with 1-Methyl-3-isobutylxanthine co-treated with Indomethacin co-treated with bisphenol F] results in increased expression of AHCYL1 mRNA (PMID 28628672)
- [INS protein co-treated with Dexamethasone co-treated with 1-Methyl-3-isobutylxanthine co-treated with Indomethacin co-treated with bisphenol A] results in decreased expression of AHNAK mRNA (PMID 28628672)
- [INS protein co-treated with Dexamethasone co-treated with 1-Methyl-3-isobutylxanthine co-treated with Indomethacin co-treated with bisphenol F] results in decreased expression of AHNAK mRNA (PMID 28628672)
- [INS protein co-treated with Dexamethasone co-treated with 1-Methyl-3-isobutylxanthine co-treated with Indomethacin co-treated with bisphenol S] results in decreased expression of AHNAK mRNA (PMID 28628672)
- [INS protein co-treated with Dexamethasone co-treated with 1-Methyl-3-isobutylxanthine co-treated with Indomethacin co-treated with bisphenol A] results in decreased expression of AHNAK2 mRNA (PMID 28628672)
- [INS protein co-treated with Dexamethasone co-treated with 1-Methyl-3-isobutylxanthine co-treated with Indomethacin co-treated with bisphenol F] results in decreased expression of AHNAK2 mRNA (PMID 28628672)
- [INS protein co-treated with Dexamethasone co-treated with 1-Methyl-3-isobutylxanthine co-treated with Indomethacin co-treated with bisphenol S] results in decreased expression of AHNAK2 mRNA (PMID 28628672)
- [INS protein co-treated with Dexamethasone co-treated with 1-Methyl-3-isobutylxanthine co-treated with Indomethacin co-treated with bisphenol F] results in decreased expression of AHSA2 mRNA (PMID 28628672)
- [INS protein co-treated with Dexamethasone co-treated with 1-Methyl-3-isobutylxanthine co-treated with Indomethacin co-treated with bisphenol A] results in increased expression of AIDA mRNA (PMID 28628672)
- [INS protein co-treated with Dexamethasone co-treated with 1-Methyl-3-isobutylxanthine co-treated with Indomethacin co-treated with bisphenol F] results in decreased expression of AIDA mRNA (PMID 28628672)
- [INS protein co-treated with Dexamethasone co-treated with 1-Methyl-3-isobutylxanthine co-treated with Indomethacin co-treated with bisphenol S] results in increased expression of AIG1 mRNA (PMID 28628672)
- [INS protein co-treated with Dexamethasone co-treated with 1-Methyl-3-isobutylxanthine co-treated with Indomethacin co-treated with bisphenol F] results in increased expression of AIP mRNA (PMID 28628672)
- [INS protein co-treated with Dexamethasone co-treated with 1-Methyl-3-isobutylxanthine co-treated with Indomethacin co-treated with bisphenol S] results in decreased expression of AK1 mRNA (PMID 28628672)
- [INS protein co-treated with Dexamethasone co-treated with 1-Methyl-3-isobutylxanthine co-treated with Indomethacin co-treated with bisphenol F] results in decreased expression of AK3 mRNA (PMID 28628672)
- [INS protein co-treated with Dexamethasone co-treated with 1-Methyl-3-isobutylxanthine co-treated with Indomethacin co-treated with bisphenol S] results in decreased expression of AK3 mRNA (PMID 28628672)
- [INS protein co-treated with Dexamethasone co-treated with 1-Methyl-3-isobutylxanthine co-treated with Indomethacin co-treated with bisphenol F] results in increased expression of AK4 mRNA (PMID 28628672)
- [INS protein co-treated with Dexamethasone co-treated with 1-Methyl-3-isobutylxanthine co-treated with Indomethacin co-treated with bisphenol F] results in decreased expression of AKAP10 mRNA (PMID 28628672)
- [INS protein co-treated with Dexamethasone co-treated with 1-Methyl-3-isobutylxanthine co-treated with Indomethacin co-treated with bisphenol A] results in decreased expression of AKAP12 mRNA (PMID 28628672)
- [INS protein co-treated with Dexamethasone co-treated with 1-Methyl-3-isobutylxanthine co-treated with Indomethacin co-treated with bisphenol F] results in decreased expression of AKAP12 mRNA (PMID 28628672)
- [INS protein co-treated with Dexamethasone co-treated with 1-Methyl-3-isobutylxanthine co-treated with Indomethacin co-treated with bisphenol S] results in decreased expression of AKAP12 mRNA (PMID 28628672)
- [Dexamethasone co-treated with 8-Bromo Cyclic Adenosine Monophosphate co-treated with 1-Methyl-3-isobutylxanthine] results in increased expression of AKAP7 mRNA (PMID 16997883)
- [INS protein co-treated with Dexamethasone co-treated with 1-Methyl-3-isobutylxanthine co-treated with Indomethacin co-treated with bisphenol F] results in increased expression of AKIRIN1 mRNA (PMID 28628672)
- [INS protein co-treated with Dexamethasone co-treated with 1-Methyl-3-isobutylxanthine co-treated with Indomethacin co-treated with bisphenol F] results in decreased expression of AKR1A1 mRNA (PMID 28628672)
- [INS protein co-treated with Dexamethasone co-treated with 1-Methyl-3-isobutylxanthine co-treated with Indomethacin co-treated with bisphenol S] results in decreased expression of AKR1B1 mRNA (PMID 28628672)
- [INS protein co-treated with Dexamethasone co-treated with 1-Methyl-3-isobutylxanthine co-treated with Indomethacin co-treated with bisphenol S] results in decreased expression of AKR1C1 mRNA (PMID 28628672)
- [INS protein co-treated with Dexamethasone co-treated with 1-Methyl-3-isobutylxanthine co-treated with Indomethacin] results in increased expression of AKR1C1 mRNA (PMID 28628672)
- [INS protein co-treated with Dexamethasone co-treated with 1-Methyl-3-isobutylxanthine co-treated with Indomethacin] results in increased expression of AKR1C3 mRNA (PMID 28628672)
- [INS protein co-treated with Dexamethasone co-treated with 1-Methyl-3-isobutylxanthine co-treated with Indomethacin co-treated with bisphenol A] results in decreased expression of ALAS1 mRNA (PMID 28628672)
- [INS protein co-treated with Dexamethasone co-treated with 1-Methyl-3-isobutylxanthine co-treated with Indomethacin co-treated with bisphenol S] results in decreased expression of ALDH16A1 mRNA (PMID 28628672)
- [INS protein co-treated with Dexamethasone co-treated with 1-Methyl-3-isobutylxanthine co-treated with Indomethacin co-treated with bisphenol A] results in increased expression of ALDH1A3 mRNA (PMID 28628672)
- [INS protein co-treated with Dexamethasone co-treated with 1-Methyl-3-isobutylxanthine co-treated with Indomethacin co-treated with bisphenol F] results in increased expression of ALDH1A3 mRNA (PMID 28628672)
- [INS protein co-treated with Dexamethasone co-treated with 1-Methyl-3-isobutylxanthine co-treated with Indomethacin] results in increased expression of ALDH1L1 mRNA (PMID 28628672)
- [INS protein co-treated with Dexamethasone co-treated with 1-Methyl-3-isobutylxanthine co-treated with Indomethacin co-treated with bisphenol A] results in increased expression of ALDH4A1 mRNA (PMID 28628672)
- [INS protein co-treated with Dexamethasone co-treated with 1-Methyl-3-isobutylxanthine co-treated with Indomethacin co-treated with bisphenol F] results in increased expression of ALDH4A1 mRNA (PMID 28628672)
- [INS protein co-treated with Dexamethasone co-treated with 1-Methyl-3-isobutylxanthine co-treated with Indomethacin co-treated with bisphenol S] results in increased expression of ALDH4A1 mRNA (PMID 28628672)
- [INS protein co-treated with Dexamethasone co-treated with 1-Methyl-3-isobutylxanthine co-treated with Indomethacin co-treated with bisphenol A] results in decreased expression of ALDOA mRNA (PMID 28628672)
- [INS protein co-treated with Dexamethasone co-treated with 1-Methyl-3-isobutylxanthine co-treated with Indomethacin co-treated with bisphenol S] results in increased expression of ALDOC mRNA (PMID 28628672)
- [INS protein co-treated with Dexamethasone co-treated with 1-Methyl-3-isobutylxanthine co-treated with Indomethacin co-treated with bisphenol S] results in increased expression of ALG14 mRNA (PMID 28628672)
- [INS protein co-treated with Dexamethasone co-treated with 1-Methyl-3-isobutylxanthine co-treated with Indomethacin co-treated with bisphenol F] results in decreased expression of ALG3 mRNA (PMID 28628672)
- [INS protein co-treated with Dexamethasone co-treated with 1-Methyl-3-isobutylxanthine co-treated with Indomethacin co-treated with bisphenol A] results in increased expression of ALOX12B mRNA (PMID 28628672)
- [INS protein co-treated with Dexamethasone co-treated with 1-Methyl-3-isobutylxanthine co-treated with Indomethacin co-treated with bisphenol A] results in decreased expression of ALPK1 mRNA (PMID 28628672)
- [INS protein co-treated with Dexamethasone co-treated with 1-Methyl-3-isobutylxanthine co-treated with Indomethacin co-treated with bisphenol F] results in decreased expression of ALPK1 mRNA (PMID 28628672)
- [INS protein co-treated with Dexamethasone co-treated with 1-Methyl-3-isobutylxanthine co-treated with Indomethacin co-treated with bisphenol S] results in decreased expression of ALPK1 mRNA (PMID 28628672)
- [INS protein co-treated with Dexamethasone co-treated with 1-Methyl-3-isobutylxanthine co-treated with Indomethacin co-treated with bisphenol S] results in increased expression of ALPL mRNA (PMID 28628672)
- [INS protein co-treated with Dexamethasone co-treated with 1-Methyl-3-isobutylxanthine co-treated with Indomethacin co-treated with bisphenol S] results in decreased expression of ALS2CL mRNA (PMID 28628672)
- [INS protein co-treated with Dexamethasone co-treated with 1-Methyl-3-isobutylxanthine co-treated with Indomethacin co-treated with bisphenol F] results in increased expression of ALYREF mRNA (PMID 28628672)
- [INS protein co-treated with Dexamethasone co-treated with 1-Methyl-3-isobutylxanthine co-treated with Indomethacin co-treated with bisphenol S] results in increased expression of ALYREF mRNA (PMID 28628672)
- [INS protein co-treated with Dexamethasone co-treated with 1-Methyl-3-isobutylxanthine co-treated with Indomethacin] results in decreased expression of AMIGO2 mRNA (PMID 28628672)
- [INS protein co-treated with Dexamethasone co-treated with 1-Methyl-3-isobutylxanthine co-treated with Indomethacin co-treated with bisphenol A] results in increased expression of AMIGO3 mRNA (PMID 28628672)
- [INS protein co-treated with Dexamethasone co-treated with 1-Methyl-3-isobutylxanthine co-treated with Indomethacin co-treated with bisphenol F] results in increased expression of AMIGO3 mRNA (PMID 28628672)
- [INS protein co-treated with Dexamethasone co-treated with 1-Methyl-3-isobutylxanthine co-treated with Indomethacin co-treated with bisphenol A] results in increased expression of AMOTL2 mRNA (PMID 28628672)
- [INS protein co-treated with Dexamethasone co-treated with 1-Methyl-3-isobutylxanthine co-treated with Indomethacin co-treated with bisphenol F] results in decreased expression of AMPD2 mRNA (PMID 28628672)
- [INS protein co-treated with Dexamethasone co-treated with 1-Methyl-3-isobutylxanthine co-treated with Indomethacin co-treated with bisphenol A] results in decreased expression of AMPH mRNA (PMID 28628672)
- [INS protein co-treated with Dexamethasone co-treated with 1-Methyl-3-isobutylxanthine co-treated with Indomethacin co-treated with bisphenol F] results in decreased expression of AMT mRNA (PMID 28628672)
- [INS protein co-treated with Dexamethasone co-treated with 1-Methyl-3-isobutylxanthine co-treated with Indomethacin co-treated with bisphenol A] results in decreased expression of AMY1C mRNA (PMID 28628672)
- [INS protein co-treated with Dexamethasone co-treated with 1-Methyl-3-isobutylxanthine co-treated with Indomethacin co-treated with bisphenol S] results in decreased expression of AMY1C mRNA (PMID 28628672)
- [INS protein co-treated with Dexamethasone co-treated with 1-Methyl-3-isobutylxanthine co-treated with Indomethacin co-treated with bisphenol F] affects the expression of ANAPC1 mRNA (PMID 28628672)
- [INS protein co-treated with Dexamethasone co-treated with 1-Methyl-3-isobutylxanthine co-treated with Indomethacin co-treated with bisphenol A] results in increased expression of ANAPC10 mRNA (PMID 28628672)
- [Dexamethasone co-treated with 8-Bromo Cyclic Adenosine Monophosphate co-treated with 1-Methyl-3-isobutylxanthine] results in increased expression of ANGPT1 mRNA (PMID 16997883)
- [INS protein co-treated with Dexamethasone co-treated with 1-Methyl-3-isobutylxanthine co-treated with Indomethacin] results in increased expression of ANGPT1 mRNA (PMID 28628672)
- [INS protein co-treated with Dexamethasone co-treated with 1-Methyl-3-isobutylxanthine co-treated with Indomethacin co-treated with bisphenol A] results in increased expression of ANGPTL1 mRNA (PMID 28628672)
- [INS protein co-treated with Dexamethasone co-treated with 1-Methyl-3-isobutylxanthine co-treated with Indomethacin co-treated with bisphenol A] results in decreased expression of ANKFY1 mRNA (PMID 28628672)
- [INS protein co-treated with Dexamethasone co-treated with 1-Methyl-3-isobutylxanthine co-treated with Indomethacin co-treated with bisphenol S] results in decreased expression of ANKFY1 mRNA (PMID 28628672)
- [INS protein co-treated with Dexamethasone co-treated with 1-Methyl-3-isobutylxanthine co-treated with Indomethacin co-treated with bisphenol F] results in decreased expression of ANKMY2 mRNA (PMID 28628672)
- [INS protein co-treated with Dexamethasone co-treated with 1-Methyl-3-isobutylxanthine co-treated with Indomethacin co-treated with bisphenol A] results in decreased expression of ANKRD11 mRNA (PMID 28628672)
